MNXR182162: RXN-11387.c.metaexp.NADP_NADPH

Reaction: H(+) (MNXM1) + gibberellin A12 (MNXM496901) + O2 (MNXM735438) + NADPH (MNXM738702) = NADP(+) (MNXM5) + 16alpha, 17-epoxy gibberellin A12 (MNXM741712) + H2O (WATER)
Mass and charge balanced.
Compounds:
- H(+) (MNXM1; mnx:PROTON), H, charge 1, SMILES [H+]
- gibberellin A12 (MNXM496901; chebi:58627), C20H26O4, charge -2, SMILES C=C1C[C@]23C[C@H]1CC[C@H]2[C@]1(C)CCC[C@@](C)(C(=O)[O-])[C@H]1[C@@H]3C(=O)[O-]
- O2 (MNXM735438; chebi:15379), O2, charge 0, SMILES O=O
- NADPH (MNXM738702; chebi:57783), C21H26N7O17P3, charge -4, SMILES NC(=O)C1=CN([C@@H]2O[C@H](COP(=O)([O-])OP(=O)([O-])OC[C@H]3O[C@@H](N4C=NC5=C4N=CN=C5N)[C@H](OP(=O)([O-])[O-])[C@@H]3O)[C@@H](O)[C@H]2O)C=CC1
- NADP(+) (MNXM5; chebi:58349), C21H25N7O17P3, charge -3, SMILES NC(=O)C1=CC=C[N+]([C@@H]2O[C@H](COP(=O)([O-])OP(=O)([O-])OC[C@H]3O[C@@H](N4C=NC5=C4N=CN=C5N)[C@H](OP(=O)([O-])[O-])[C@@H]3O)[C@@H](O)[C@H]2O)=C1
- 16alpha, 17-epoxy gibberellin A12 (MNXM741712; metacycM:CPD-12353), C20H26O5, charge -2, SMILES C[C@@]12CCC[C@@](C)(C(=O)[O-])[C@H]1[C@H](C(=O)[O-])[C@@]13C[C@@H](CC[C@@H]21)C1(CO1)C3
- H2O (WATER; mnx:WATER), H2O, charge 0, SMILES [H]O[H]
EC numbers: 1.14.-.-

The same reaction in each source database:
- ModelSEED rxn37067 (RXN-11387.c.metaexp.NADP_NADPH): NADPH + O2 + H+ + Gibberellin A12 = H2O + NADP + 16alpha, 17-epoxy GA12
- ModelSEED rxn37069 (RXN-11387.r.metaexp.NADP_NADPH): NADPH + O2 + H+ + Gibberellin A12 = H2O + NADP + 16alpha, 17-epoxy GA12
